Reaction: (S)-1-pyrroline-5-carboxylate (MNXM1105060) + 7 CO2 (MNXM13) + succinate (MNXM25) + guanidine (MNXM2828) + 2 ethene (MNXM740127) + 3 H2O (WATER) = 3 2-oxoglutarate (MNXM1368744) + 3 H(+) (MNXM1) + 3 O2 (MNXM735438) + L-arginine (MNXM739527)
Mass and charge balanced.

The same reaction in each source database:
- MetaCyc: 3 2-oxoglutarate + 3 dioxygen + L-arginine + 3 H+ => 2 ethene + 7 CO2 + succinate + guanidinium + (S)-1-pyrroline-5-carboxylate + 3 H2O
- ModelSEED: 3 O2 + 3 2-Oxoglutarate + L-Arginine + 3 H+ = 3 H2O + 7 CO2 + Succinate + 1-Pyrroline-5-carboxylate + 2 Ethylene + Guanidine

Names: ethylene forming enzyme; RXN-12535.c
EC numbers: 1.14.11
Source identifiers: MetaCyc RXN-12535, ModelSEED rxn22979
MetaNetX MNXR117616
